A compound

Properties:
* Formula: C25H42N7O18P3S
* Exact mass: 853.1520
* Mol weight: 853.63

Reactions:
* this compound + H2O <=> 3-Hydroxy-2-methylpropanoate + CoA (R03352, EC 3.1.2.4)

Classification:
* Lipids > FA  Fatty acyls > FA07 Fatty esters > FA0705 Fatty acyl CoAs

Name of this compound: 3-Hydroxy-2-methylpropanoyl-CoA
KEGG compound C04047
Also called: 3-Hydroxy-2-methylpropionyl-CoA; 3-Hydroxyisobutyryl-CoA; 3-Hydroxyisobutyryl coenzyme A

Cross-references:
* PubChem: 6748
* ChEBI: 15481
* LIPIDMAPS: LMFA07050206
* J-GLOBAL: J2.745.932C
